KDELR2: innate immunity interactions
Curated in InnateDB. Organism: Homo sapiens.

KDELR2 interacts with ELAVL1 (physical association; KDELR2 rna). anti bait coimmunoprecipitation, epithelial cell, cervical cell line, PMID 19322201